# Hydroquinone + NADPH + H+ + Oxygen <=> Benzene-1,2,4-triol + NADP+ + H2O
KEGG reaction R06851

## Equation
Hydroquinone + NADPH + H+ + Oxygen <=> Benzene-1,2,4-triol + NADP+ + H2O

## Compounds
  H2O (C00001, H2O)
  NADPH (C00005, C21H30N7O17P3)
  NADP+ (C00006, C21H29N7O17P3)
  Oxygen (C00007, O2)
  H+ (C00080, H)
  Hydroquinone (C00530, C6H6O2)
  Benzene-1,2,4-triol (C02814, C6H6O3)

## Substrate-product pairs
  NADPH / NADP+ (RC00001)
  Hydroquinone / Benzene-1,2,4-triol (RC00046)

## Pathways
  Chlorocyclohexane and chlorobenzene degradation (map00361)
  Aminobenzoate degradation (map00627)
  Metabolic pathways (map01100)
  Microbial metabolism in diverse environments (map01120)

## Enzymes
  (EC 1.14.13.-)
